AR-CLNS1A-PRMT5-WDR77 complex
Homo sapiens, CORUM

WDR77 (P44) and PRMT5 synergistically cooperate to enhance transactivation by the androgen receptor (AR).

Synonyms: AR-ICLN-PRMT5-P44 complex
Functions: nucleus; response to testosterone; positive regulation of DNA-templated transcription; cellular response to steroid hormone stimulus
Disease: Overexpression of WDR77 (P44) correlates with prostate tumorigenesis.
Drugs: Using luciferase reporter gene experiments, it was shown that (the non-FDA approved drug) Metribolone increases the transcription activity of the AR-CLNS1A-PRMT5-WDR77 complex (PMID: 12972618).
Cell line: HeLa cells
Purification: coimmunoprecipitation
Reference: PMID 12972618

Subunits (4):
- AR (androgen receptor): Androgen receptor
- CLNS1A (chloride nucleotide-sensitive channel 1A): Methylosome subunit pICln
- PRMT5 (protein arginine methyltransferase 5): Protein arginine N-methyltransferase 5
- WDR77 (WD repeat domain 77): Methylosome protein WDR77
